GALK1: innate immunity interactions
Curated in InnateDB. Organism: Homo sapiens.

- APP interacts with GALK1 (physical association). protein array, PMID 21832049